A glycan

Properties
* Mass: 802.7 (Ser/Thr)
* Composition: (Gal)1 (GlcNAc)1 (LFuc)1 (Neu5Ac)1 (Ser/Thr)1

Classification
* Glycan epitopes [br08111.html]

The glycan described above: (Gal)1 (GlcNAc)1 (LFuc)1 (Neu5Ac)1 (Ser/Thr)1
KEGG glycan G05914

Cross-references
* CCSD
* GlyTouCan: G39294YF
* JCGGDB: JCGG-STR028709
